General solvents and VFAs production metabolic pathway from pyruvate in Clostridium
Characterization and genome analysis of a butanol–isopropanol-producing Clostridium beijerinckii strain BGS1. Chen Zhang, et al. Biotechnol Biofuels. 2018;11:280. PMC6180514, Fig. 5

General solvents and VFAs production metabolic pathway from pyruvate in Clostridium. Abbreviation for the enzymes are: scrA sucrose-specific II component A, scr6P sucrose-6-phosphate hydrolase, GPI glucose-6-phosphate isomerase, HydA hydrogenase, AdhE’ aldehyde dehydrogenase, AdhE alcohol dehydrogenase, BdhE butanol dehydrogenase, PTA phosphotransacetylase, AK acetate kinase, CTF CoA transferase, HBD 3-hydroxybutyryl-CoA dehydrogenase, CRT crotonase, BCD butyryl-CoA dehydrogenase, BK butyrate kinase, ADC acetoacetate decarboxylase, THL thiolase, sAdhE secondary alcohol dehydrogenase. The number means the corresponding gene number in whole genome
